# remtolumab
Type: antibody

Targets:
- IL-17A (antibody, binding, selective; human)
- tumour necrosis factor shed form (antibody, binding, selective; human)